Anaplerotic Reactions in Escherichia coli BL21(DE3)
Subsystem of iEC1356_Bl21DE3, a genome-scale metabolic model of Escherichia coli BL21(DE3). It holds 8 reactions and 10 genes.
The model file names no subsystems; reactions are grouped by the subsystem or pathway that their identifiers have in BiGG, VMH, KEGG or MetaCyc, so a group may be only a fragment of its pathway.

reaction | equation | compartment | EC | gene rule | PMID
ICL: Isocitrate lyase | Isocitrate => Glyoxylate + Succinate | cytosol | 4.1.3.1 | ECD_RS20435 | -
MALS: Malate synthase | Acetyl-CoA + Glyoxylate + H2O => CoA + H+ + L-Malate | cytosol | 2.3.3.9 | ECD_RS20430 or ECD_RS14795 | -
ME1: Malic enzyme (NAD) | L-Malate + NAD+ => CO2 + NADH + Pyruvate | cytosol | 1.1.1.38, 1.1.1.39 | ECD_RS07650 | -
ME2: Malic enzyme (NADP) | L-Malate + NADP+ => CO2 + NADPH + Pyruvate | cytosol | 1.1.1.40 | ECD_RS12230 | -
PPA: Inorganic diphosphatase | H2O + Diphosphate => H+ + 2 Phosphate | cytosol | 3.6.1.1 | ECD_RS13540 or ECD_RS21565 or ECD_RS12440 | -
PPA2: Inorganic triphosphatase | H2O + Inorganic triphosphate => H+ + Phosphate + Diphosphate | cytosol | 3.6.1.25 | ECD_RS12440 or ECD_RS13540 | -
PPC: Phosphoenolpyruvate carboxylase | CO2 + H2O + Phosphoenolpyruvate => H+ + Oxaloacetate + Phosphate | cytosol | 4.1.1.31 | ECD_RS20140 | -
PPCK: Phosphoenolpyruvate carboxykinase | ATP + Oxaloacetate => ADP + CO2 + Phosphoenolpyruvate | cytosol | 4.1.1.49 | ECD_RS16985 | -